Kinetic measurements of one enzymatic reaction
Gallus gallus: phosphoenolpyruvate carboxykinase (GTP) (EC 4.1.1.32).
  - forward direction; pH 7.4, 25 °C; concentration((Z)-3-Fluoro-phosphoenolpyruvate) 0 to 0.002 M, concentration(Mn2+) 0.004 M, concentration(IDP) 0.002 M, Vmax 2.5e-05 katal g^-1, Km((Z)-3-Fluoro-phosphoenolpyruvate) 4.7e-05 M, Vmax/Km((Z)-3-Fluoro-phosphoenolpyruvate) 533.3 s^-1 g^-1
Gallus gallus: phosphoenolpyruvate carboxykinase (GTP) (EC 4.1.1.32), PCK2 (P21642). Source: The purification, characterization, and activation of phosphoenolpyruvate carboxykinase from chicken liver mitochondria (PMID 7068603).
  - forward direction; tissue liver; activated by Mn2+; rate law Michaelis-Menten; pH 7.5, 25 °C; concentration(Mn2+) 0.004 M, Km((Z)-3-Fluoro-phosphoenolpyruvate) 3e-05 ± 2e-06 M, concentration((Z)-3-Fluoro-phosphoenolpyruvate) 0 to 0.00046 M, Vmax 2.383e-05 mol s^-1 g^-1, concentration(CO2) 0.2 M, concentration(IDP) 0.002 M

Reaction: CO2 + IDP + (Z)-3-Fluoro-phosphoenolpyruvate <-> ITP + 3-Fluorooxaloacetate (SABIO-RK)
MetaNetX Reaction: MNXR133516